NRA 0160
Mus musculus, Comparative Toxicogenomics Database, MeSH C121249

Interactions in context:
- [NRA 0160 binds to and results in decreased activity of DRD4 protein] which results in decreased susceptibility to Methamphetamine (PMID 10579464)
